Caption: NO signaling from VEC stimulates VIC quiescence through activation of GC/cGMP pathway and subsequent downregulation of RhoA pathway. It also prevents calcification through assisting with Notch1 translocation to the nucleus. eNOS uncoupling causes endothelial dysfunction, such that there is little to no NO signaling to VIC, increasing myofibroblastic activation and calcification. ROS is known to induce cell damage, Superoxide can further cause oxidative stress in VEC and VIC. Thick arrows are VIC-VEC signaling, thin are intracellular or autocrine VEC effects.
Paper: Inflammatory and Biomechanical Drivers of Endothelial-Interstitial Interactions in Calcific Aortic Valve Disease. Katherine Driscoll, et al. Circ Res. ;128(9):1344-1370. PMC8519486, F3
Pathway figure: NO and eNOS uncoupling in CAVD
